Pathway figure: Therapeutic Drug-Induced Metabolic Reprogramming in Glioblastoma
Paper: Therapeutic Drug-Induced Metabolic Reprogramming in Glioblastoma. Trang T. T. Nguyen, et al. Cells. 2022 Oct;11(19):2956. PMC9563867, F1
Automatic matches of the figure's words to Homo sapiens gene names (unchecked): HDAC1, HDAC2, HDAC3, HDAC8, SLC16A1, MCAT, MCPH1, SLC2A1, HK1, GCK, HK2, HK3, KCNA5, KIF2A, KLK2, HOOK2, LDHA

Caption: Glycolysis and related pathways in GBM cells. Glucose enters GBM cells via GLUT1 in a manner independent of insulin. Upon entry, glucose is phosphorylated to glucose-6-phosphate and may be processed further in the pentose phosphate pathway or in glycolysis. Glycolysis feeds and communicates with the hexosamine biosynthesis pathway (at the level of fructose-6-phosphate) as well as the serine/glycine pathway (originating from 3-phospho-glycerate). The final product of glycolysis is pyruvate, which may subsequently convert to lactate, resulting in regeneration of NADH to NAD, facilitating rapid glycolytic flux. Lactate is removed from the cell through either MCT1 or MCT4. Alternatively, pyruvate is converted to acetyl-CoA, which in turn reacts to citrate. Citrate may be either processed in the TCA-cycle or used to give rise to cytosolic acetyl-CoA, which is used for fatty acid synthesis. HDAC and aurora kinase A inhibitors block glycolysis by suppression of GLUT1, hexokinase II, and LDHA.
